Pathway figure: HSM treatment of BLM-induced pulmonary fibrosis in mice
Paper: Hirsutella sinensis mycelium regulates autophagy of alveolar macrophages via TLR4/NF-κB signaling pathway. Juanhua Fu, et al. Int J Med Sci. 2021;18(8):1810-1823. PMC7976595, F6
Possible Homo sapiens genes, matched automatically to the figure's text: RELA, SYT1, GORASP1, WNK1, NFYC, LRRC4B, TLR4

Caption: Mechanism of HSM treatment of BLM-induced pulmonary fibrosis in mice.
